Relations of Homo sapiens TXLNA in Comparative Toxicogenomics Database, through Pathway Commons
This database curates links between chemicals and genes. Its gene-to-gene pairs are inferred by rule, often only because both genes are linked to the same chemical, so the cited papers may not show a direct effect.

TXLNA has its expression controlled by FGF2 [PMID 37664457].
TXLNA has its state changed by OGA.
TXLNA is affected by (+)-catechin [PMID 24763279]; Bisphenol B [PMID 34186270]; Cuprizon [PMID 34122009]; FR900359 [PMID 37730182]; Resveratrol [PMID 23557933]; Vitamin E [PMID 19244175]; benzatropine [PMID 34122009]; bisphenol A [PMID 37567409]; caffeine [PMID 35688186]; cisplatin [PMID 27392435]; copper(II) sulfate [PMID 19549813]; coumarin [PMID 35688186]; doxorubicin [PMID 29803840]; enzyme inhibitor [PMID 23301498]; ethyl methanesulfonate [PMID 23649840]; genistein [PMID 16705744]; haloperidol [PMID 34122009]; ivermectin [PMID 32959892]; lead(0) [PMID 28903495]; leflunomide [PMID 28988120]; methyl methanesulfonate [PMID 23649840, 26011545]; mifepristone [PMID 17584828]; perfluorooctanoic acid [PMID 26879310]; picoxystrobin [PMID 33512557]; polychlorobiphenyl [PMID 21334430].
TXLNA is affected by polycyclic arene [PMID 30753342]; quercetin [PMID 21632981]; ribonucleotide; sodium arsenite [PMID 17879257]; sunitinib [PMID 31533062]; valproic acid [PMID 25979313, 29154799].